MNXR181666: aldehyde dehydrogenase [NAD(P)+]

Reaction: Eicosanal (MNXM51868) + NADP(+) (MNXM5) + H2O (WATER) = (5Z,8Z,11Z,14Z,17Z)-eicosapentaenoate (MNXM727959) + NADPH (MNXM738702)
Not balanced or not checked.
EC numbers: 1.2.1.5 (aldehyde dehydrogenase [NAD(P)(+)])

The same reaction in each source database:
- ModelSEED rxn36347 (aldehyde dehydrogenase [NAD(P)+]; ALDEHYDE-DEHYDROGENASE-NADORNOP+-RXN.c.metaexp.5Z8Z11Z14Z17Z-EICOSAPENTAENOATE_CPD-7882_NADP_NADPH; ALDH; aldehyde:NAD(P)+ oxidoreductase): H2O + NADP + eicosanal = NADPH + 12 H+ + Eicosapentaenoic acid
